COL19A1: pathway-derived functional interactions
Reactome functional interaction network. Organism: Homo sapiens.

COL19A1 is acted on by [catalysis] CRTAP, P3H1, PPIB.
COL19A1 is functionally linked, without direction, to [same complex, shared input] SERPINH1.